Candidate Homo sapiens genes, from OCR of the figure and alias matching: NGF, BDNF, PIR, GAB1, FRS2, RHOA, GRB2, CRK, OCA2, GSK3B

Caption: Bayesian theorem-optimized possible optimal acting pathway of axonal regeneration.
Paper: Establishment of axon regeneration regulatory network and the role of low intensity pulsed ultrasound in the network. Chunyang Liu, et al. Saudi J Biol Sci. 2019 Dec;26(8):1922-1926. PMC6923491, F2
Pathway figure: Bayesian theorem-optimized possible optimal acting pathway of axonal regeneration
